Pathway figure: Landscape of cholesterol homeostasis regulation
Paper: Functional significance of cholesterol metabolism in cancer: from threat to treatment. Mingming Xiao, et al. Exp Mol Med. 2023 Sep;55(9):NA. PMC10545798, F1
Candidate Homo sapiens genes, from OCR of the figure and alias matching: LDLR, SCAP, ABCA1, ABCG1, HMGCR, ACAT1

Caption: Major pathways of cholesterol metabolism in cancer cells include cholesterol biosynthesis, uptake, efflux, and esterification. Cholesterol is synthesized through the mevalonate pathway in the ER in an extremely complex process: It starts with acetyl-CoA, then mevalonate and squalene are synthesized, and finally cholesterol is generated. Cholesterol uptake depends on the LDLR-mediated endocytosis pathway. Cholesterol efflux is mediated by ABCA1 and ABCG1. Cholesterol is a precursor of CEs, which are generated via the action ACAT1. The transcription of cholesterol metabolism-related genes (such as HMGCR, LDLR, ABCA1, and ABCG1) is mediated by mature SREBP-2. SREBP-2 is cleaved to form mature SREBP-2 in the Golgi apparatus.
